Relations of Homo sapiens MYRIP in Comparative Toxicogenomics Database, through Pathway Commons
Pathway Commons computed the links between genes from records about chemicals. Many just mean that two genes share a chemical or a treatment in the cited papers.

MYRIP has its expression controlled by PPARA [PMID 19710929].
MYRIP is affected by 17beta-estradiol [PMID 20660070, 31614463]; 2,3,7,8-tetrachlorodibenzodioxine [PMID 21570461, 22574217]; Aflatoxin B2 alpha [PMID 30157460]; Arsenic [PMID 25304211]; CGP 52608 [PMID 28238834]; FR900359 [PMID 37730182]; O-methyleugenol [PMID 32234424]; aflatoxin B1 [PMID 21641981, 27153756, 30157460, 31555880]; arsenite(3-) [PMID 23974009]; benzo[a]pyrene [PMID 27901495, 30157460, 31555880, 32234424]; bisphenol A [PMID 31601247]; bisphenol F [PMID 31601247]; cadmium atom [PMID 35301059]; ethylparaben [PMID 37690743]; fonofos [PMID 22847954]; fulvestrant [PMID 31601247]; iron dichloride [PMID 35984750]; methapyrilene [PMID 31555880]; nickel atom [PMID 24768652, 25583101]; paracetamol [PMID 21420995]; parathion [PMID 22847954]; perfluorooctane-1-sulfonic acid [PMID 27153767]; phenobarbital [PMID 19084549]; pirinixic acid [PMID 19710929]; progesterone [PMID 20660070].
MYRIP is affected by prothioconazole [PMID 35048155]; sulforaphane [PMID 31838189]; terbufos [PMID 22847954]; trichostatin A [PMID 24935251]; valproic acid [PMID 24383497, 24935251, 28001369, 29154799].
MYRIP is in a complex with RORA.